MNXR153940: reaction in the MetaNetX namespace

Reaction: 3''-hydroxy-lovastatin lactone form (MNXM744431) [side 1] = 3''-hydroxy-lovastatin lactone form (MNXM744431) [side 2]
Mass and charge balanced. Transport between compartments.

The same reaction in each source database:
- BiGG 3HLVSTitr: 3''-hydroxy-lovastatin lactone form [cytosol] = 3''-hydroxy-lovastatin lactone form [endoplasmic reticulum]
- VMH 3HLVSTitr: 3-hydroxy-lovastatin lactone form [endoplasmic reticulum] => 3-hydroxy-lovastatin lactone form [cytosol]
